Pathway figure: Influence of ethylene on amount of compounds and expression of genes in lipid pathway in peach
Paper: Effect of Ethylene on Cell Wall and Lipid Metabolism during Alleviation of Postharvest Chilling Injury in Peach. Yongchao Zhu, et al. Cells. 2019 Dec;8(12):1612. PMC6952997, F8
Text mining of the figure suggests these Homo sapiens genes: PSS, PGP, PSD, CP, LPA, PC, FAH, PEMT

Caption: Influence of ethylene on amount of compounds and expression of genes in lipid pathway in peach. The pathway includes four parts as fatty acid biosynthesis (a), phospholipid metabolism (b), galactolipid metabolism (c), and sphingolipid metabolism (d). The red arrows indicate promotive effect of ethylene on transcript levels; the green arrows indicate the inhibitive effect of ethylene on transcript levels. Solid arrows indicate biosynthetic steps and dashed ones indicate catabolic steps. The red box indicates lipid with content significantly higher in ethylene treated fruit; the green box indicates lipid with content significantly lower in ethylene treated fruit (p < 0.05) according to Duncan’s multiple range test. Δ8SLD, delta8 sphingolipid long-chain base desaturase; AAPT, aminoalcohol phosphotransferases; ACC, acetyl CoA carboxylase; ACP-SH, acyl carrier protein- sulfhydryl; ADP, adenosine diphosphate; AH, acetylhydrolase; ATP, adenosine triphosphate; CDase, ceramidase; CDP-DAG, cytidine diphosphate (CDP)-diacylglycerol (DAG); CDP-E, CDP- ethanolamine; CDS, CDP-diacylglycerol synthase; Cer, ceramide; CK, ceramide kinase; CL, cardiolipin; CLS, CL synthase; CMP, cytidyl monophosphate; CoA, coenzyme A; CoA-SH, coenzyme A-sulfhydryl; CPCT, CTP (cytidine 5′-triphosphate): phosphoethanolamine cytidylyltransferase; CPP, ceramide 1-phosphate phosphatase; CPT, diacylglycerol cholinephosphotransferase; DAG, diacylglycerol; DGAT, DAG acyltransferase; DGD, digalactosyldiacylglycerol synthase; DGDG, digalactosyldiacylglycerol; DGK, DAG kinase; DGMG, digalactosylmonoacyglycerol; DGPP, diacyglycerol pyrophosphate; EK, ethanolamine kinase; ENR, enoyl-ACP reductase; FAD, fatty acid desaturase; FAH, fatty acid alpha-hydroxylase; FatA, Fatty acid thioesterase A; FatB, Fatty acid thioesterase B; G3P, glycerol-3-phosphate; Gal, galactose; GCase, glucosylceramidase; GCS, glucosylceramide synthase; GINT, glucosamine inositolphosphorylceramide transferase; GIPC, glycosyl inositol phosphoceramide; GIPCase, glycosylinositolphosphoceramidase; Glc, glucose; GlcCer, glycosyl ceramide; GMT, GIPC mannosyl-transferase; GONST, golgi-localized nucleotide sugar transporter; GPAT, glycerol-3-phosphate acyltransferase; HAD, hydroxyacyl-ACP dehydrase; HexNAc, nacetylhexosamine; IPC, inositolphosphorylceramide; IPCS, IPC synthase; IPUT, inositol phosphoryl ceramide glucuronosyltransferase; KAR, ketoacyl-ACP reductase; KASI, ketoacyl-ACP synthase I; KASII, ketoacyl-ACP synthase II; KASIII, ketoacyl-ACP synthase III; KSR, ketosphinganine reductase; LACS, long-chain acyl-CoA synthetase; LCB, sphingolipid Δ8 long-chain base; LOH, lag1 longevity assurance homolog; LPA, lysophosphatidic acid; LPAT, lysophosphatidic acid acyltransferase; LPC, lysophosphatidylcholine; LPCAT, LPC acyltransferase; LPP, lipid phosphate phosphatase; Man, mannose; MCMT, malonyl-CoA: ACP malonyltransferase; MGD: monogalactosyldiacylglycerol synthase; MGDG, monogalactosyldiacylglycerol; MGMG, monogalactosylmonoacylglycerol; NADPH, nicotinamide adenine dinucleotide phosphate; PA, phosphatidic acid; PAK, PA kinase; PAP, PA phosphatase; PC, phosphatidylcholine; PDAT, PC: DAG acyltransferase; PE, phosphatidylethanolamine; PEMT, PE methyltransferase; PG, phosphatidylglycerol; PGP, PG phosphate; PGPP, PGP phosphatase; PGPS, PGP synthase; Pi, inorganic phosphate; PI, phosphatidylinositol; PI3K, PI 3-kinase; PI3P5K, PI-3-phosphate-5-kinase; PI4K, PI 4-kinase; PIP, PI phosphate; PIP2, PI bisphosphate; PIS, phosphoinositide synthase; PLA, phospholipase A; PLC, phospholipase C; PLD, phospholipase D; PPi, inorganic diphosphate; PS, phosphatidylserine; PSD, PS decarboxylase; PSS, base-exchange-type phosphatidylserine synthase; SAD, stearoyl-ACP desaturase; SAT, sphingosine N-acyltransferase; SBH, sphingosine base hydroxylase; SK, sphingosine kinase; SPL, sphingosine 1-phosphate lyase; SPP, sphingosine phosphate phosphatase; SPT, serine palmitoyltransferase; SQ, sulfoquinovose; SQD, UDP-sulfoquinovose synthase; SQDG, sulfoquinovosyldiacyglycerol; UDP, uridine 5′-diphosphate; TAG, triacyl glycerol.
